Gap junction assembly

Organism: Homo sapiens
Source: Reactome R-HSA-190861; GO: gap junction assembly (GO:0016264)

Parent pathway: Gap junction trafficking
Contains the pathways:
- Oligomerization of connexins into connexons (followed by: Transport of connexons to the plasma membrane)
- Transport of connexons to the plasma membrane
- Transport of connexins along the secretory pathway

The assembly of gap junctions involves (1) synthesis of connexin polypeptides at endoplasmic reticulum membranes, (2) oligomerization into homomeric- and heteromeric gap junction connexons (hemi-channels), (3) passage through the Golgi stacks, (4) intracellular storage within Trans Golgi membranes, (5) trafficking along microtubules, (6) insertion of connexons into the plasma membrane, (7) lateral diffusion of connexons in the plasma membrane, (8) aggregation of individual gap junction channels into plaques, and (9) stabilization of peripheral microtubule plus-ends by binding to Cx43-based gap junctions (see Segretain and Falk, 2004.)
Evidence (PubMed): 8665925, 15033576

Steps, following the curated links (steps without a link are placed after those that make their inputs):

Step 1. Docking of connexons into junctional, double-membrane spanning channels
Docking of Cx43 at the plasma membrane may involve ZO-1 as well as alpha- and beta-catenin (Shaw et al., 2007). The role of ZO-1 in regulating gap junction biology is unclear. Recent results indicate a role for ZO-1 in regulating gap junction plaque size (Hunter et al., 2007).
Equation: connexons in Golgi transport vesicle docked to microtubules [Golgi-associated vesicle membrane] → Docked Cx43-containing transport vesicles [plasma membrane]
Where:
  connexons in Golgi transport vesicle docked to microtubules = complex of Connexin 43 connexon in Golgi transport vesicle, Microtubule
  Connexin 43 connexon in Golgi transport vesicle = complex of 6 GJA1
  Microtubule = complex of 13 Microtubule protofilament
  Docked Cx43-containing transport vesicles = complex of Connexin 43 connexon in Golgi transport vesicle, Microtubule
Evidence (PubMed): 17289573, 16195341
Follows, from another pathway: Association of Golgi transport vesicles with microtubules (in Microtubule-dependent trafficking of connexons from Golgi to the plasma membrane)
Leads to: step 2

Step 2. Insertion of connexons into the plasma membrane resulting in the formation of hemi-channels
Insertion of a connexon into the cell membrane results in the formation of a hemi-channel. This channel permits direct exchanges between cell cytoplasm and extracellular matrix (Figure 3). Freeze-fracture electron microscopy studies have revealed that cytoplasmic vesicles can fuse with the plasma membrane to permit connexon insertion (Shivers and Bowman 1985).
Hemi-channels appear to play a role in isosmotic cell volume regulation (Quist et al., 2000), in apoptosis regulation (Contreras et al. 2002; John et al. 1999), and in the differentiation of different cell types (Boucher and Bennett 2003). Individual connexons have been observed dispersed around gap junction plaques. This observation suggests that there is a pool of connexons dispersed in the plasma membrane which can migrate to gap junction plaques (Benedetti et al. 2000; Hulser et al. 1997; Lauf et al. 2002; Gaietta et al. 2002).
Equation: Docked Cx43-containing transport vesicles [plasma membrane] → Connexin 43 hemi-channel [plasma membrane] + Microtubule [cytosol]
Where:
  Connexin 43 hemi-channel = complex of 6 GJA1
Evidence (PubMed): 9194487, 11964472, 10704454, 9867835, 15033576, 12692906, 12149451, 3999183, 1680869, 11756680, 11001494
Leads to: step 3

Step 3. Formation of junctional channels
Junctional channels are an assembly of two docked connexons on adjacent cells that permits direct communication of the cytoplasm in the two cells as shown below. Proteins associated with GJs such as catenins (Wu et al., 2003, Shaw et al., 2007) and L-CAM (Musil et al., 1990) might be required for connexon docking. Docking occurs through a tight interaction of the extracellular loops (Unger et al., 1999; Sosinsky and Nicholson, 2005). Intramolecular disulfide bridges between the two extracellular loops (E1 and E2) of connexin polypeptides are important for the correct three-dimensional structure of the extracellular loops (Foote et al., 1998)
Equation: 2 Hemi-channels → Junctional channel
Compartment: plasma membrane
Where:
  Hemi-channels = any of Connexin 43 hemi-channel
  Junctional channel = complex of 2 Hemi-channels
Evidence (PubMed): 9490731, 15925321, 1850831, 12577316, 10024245, 2172261
Leads to: step 4

Step 4. Assembly of gap junction plaques
Once transported to the plasma membrane, junctional channels aggregate into clusters forming gap junction plaques that may contain a few to many thousands of individual channels and that vary in size from a few square nanometers to many square micrometers (Bruzzone et al. 1996; Falk 2000; Severs et al. 2001). Gap junction plaques are involved in numerous processes including growth and differentiation (Loewenstein and Rose 1992), pathological cell proliferation (Roger et al. 2004; Segretain et al. 2003) and spermatogenesis (Juneja et al. 1999; Plum et al. 2000). The physiological importance of gap junction plaques is underscored by the diverse pathologies associated with connexin gene mutations (De Maio et al. 2002). An arbitrary number (10) of channels is shown as aggregating in this reaction but the actual number may be hundreds to thousands.
Equation: 10 Junctional channel → gap junction plaque
Compartment: plasma membrane
Where:
  gap junction plaque = complex of 10 Junctional channel
Evidence (PubMed): 12012322, 11180622, 17200141, 10208994, 11058097, 8665925, 10996788, 14743507, 1623203, 14639657

Step 5. Connexin synthesis (generic) (gene expression)
Connexins (Cxs) are encoded by a large gene family predicted to include at least 20 isoforms in humans. Most mammalian Cx genes consist of two exons. The first consists of untranslated sequence, and the second contains the entire coding sequence. Exceptionally, Cx36 and Cx45 contain 3 exons and 2 introns and the third exon contains the coding sequence (Belluardo et al. 1999 ; Jacob and Beyer 2001). Connexins have been divided in two major subgroups, alpha and beta, according to their amino acid sequence similarity (see Bruzzone et al., 2001; Willecke et al., 2002). Alternative names and additional subgroups have been suggested as well. Cx are synthesized by ribosomes in the endoplasmic reticulum (ER) membrane. All Cx proteins contain four trans-membrane domains (TM1 to TM4), two extracellular loops (E1 and E2) and one cytoplasmic loop. The amino- and carboxyl termini are located in the cytosol (reviewed in Segretain and Falk, 2004). After targeting to the ER, connexins are checked by a quality control system to prevent misfolded forms from progressing through the secretory pathway. Aberrant proteins are removed by endoplasmic-reticulum-associated degradation (ERAD).
Product: Monomeric connexin protein
Compartment: endoplasmic reticulum membrane
Where:
  Monomeric connexin protein = any of GJC1, GJB6, GJB5, GJB4, GJB3, GJD3, GJA4, GJA5, GJA3, GJA8, GJD2, GJA9, GJC2, GJD4, GJB7, GJA10
Evidence (PubMed): 7929580, 15033576, 11737941, 11242539, 10191254, 10462698, 12108537

Step 6. Synthesis of Cx26 (gene expression)
Cx proteins are cotranslationally inserted into ER membranes in an SRP (signal recognition particle)-dependent process (Falk et al., 1994).
Cx26 has also been reported to insert post-translationally into the ER membrane (Zhang et al., 1996; Ahmad et al., 1999 ; Ahmad and Evans, 2002).
Product: GJB2
Compartment: endoplasmic reticulum membrane
Evidence (PubMed): 7929580, 8868474, 10191254, 11985493
Leads on, in another pathway, to: Transport of connexins to the ER-Golgi intermediate compartment (in Transport of connexins along the secretory pathway)

Step 7. Synthesis of Cx43 (gene expression)
Cx proteins are cotranslationally inserted into ER membranes in an SRP (signal recognition particle)-dependent process (Falk et al., 1994).
It has been observed, however, that the oligomerization of Cx43 into connexons does not occur before the Trans-Golgi network (Musil and Goodenough, 1993; Koval, 2006).
Product: GJA1
Compartment: endoplasmic reticulum membrane
Evidence (PubMed): 7929580, 7691412, 16490353, 15536180
Leads on, in another pathway, to: Transport of connexins to the Trans-Golgi Network (TGN) (in Transport of connexins along the secretory pathway)

Step 8. Synthesis of GJB1 (Cx32)
Cx proteins are cotranslationally inserted into ER membranes in an SRP (signal recognition particle)-dependent process (Falk et al., 1994).
Equation: GJB1 mRNA [cytosol] → GJB1 [endoplasmic reticulum membrane]
Evidence (PubMed): 7929580
Follows, from another pathway: GJB1 gene expression (in EGR2 and SOX10-mediated initiation of Schwann cell myelination)
Leads on, in another pathway, to: Transport of connexins to the ER-Golgi intermediate compartment (in Transport of connexins along the secretory pathway); Connexin oligomerization in endoplasmic reticulum membrane (in Oligomerization of connexins into connexons)

Members (sub-pathways included) (19): GJA1, GJA10, GJA3, GJA4, GJA5, GJA8, GJA9, GJB1, GJB2, GJB3, GJB4, GJB5, GJB6, GJB7, GJC1, GJC2, GJD2, GJD3, GJD4